MNXR105733: Y+LAT2 Utilized transport

Reaction: L-leucine (MNXM1106761) [side 1] + Na(+) (MNXM27) [side 1] + L-methionine (MNXM738804) [side 2] = L-leucine (MNXM1106761) [side 2] + Na(+) (MNXM27) [side 2] + L-methionine (MNXM738804) [side 1]
Mass and charge balanced. Transport between compartments.
Compounds:
- L-leucine (MNXM1106761; chebi:57427), C6H13NO2, charge 0, SMILES CC(C)C[C@H]([NH3+])C(=O)[O-]
- Na(+) (MNXM27; chebi:29101), Na, charge 1, SMILES [Na+]
- L-methionine (MNXM738804; chebi:57844), C5H11NO2S, charge 0, SMILES CSCC[C@H]([NH3+])C(=O)[O-]

The same reaction in each source database:
- BiGG r1811 (Y+LAT2 Utilized transport): L-Leucine [cytosol] + Sodium [cytosol] + L-Methionine [extracellular] = L-Methionine [cytosol] + L-Leucine [extracellular] + Sodium [extracellular]
- VMH r1811: Sodium [extracellular] + L-methionine [cytosol] + L-leucine [extracellular] => Sodium [cytosol] + L-leucine [cytosol] + L-methionine [extracellular]
